Compound: CDP-glycerol
KEGG compound C00513

[Properties]
Formula: C12H21N3O13P2
Exact mass: 477.0550
Mol weight: 477.26

[Reactions]
CDP-glycerol + H2O <=> CMP + sn-Glycerol 3-phosphate (R00855, EC 3.6.1.16)
CTP + sn-Glycerol 3-phosphate <=> Diphosphate + CDP-glycerol (R00856, EC 2.7.7.39)
CDP-glycerol + N-Acetyl-beta-D-mannosaminyl-1,4-N-acetyl-D-glucosaminyldiphosphoundecaprenol <=> CMP + 4-O-[(2R)-1-Glycerophospho]-N-acetyl-beta-D-mannosaminyl-(1->4)-N-acetyl-alpha-D-glucosaminyl-diphospho-ditrans,octacis-undecaprenol (R11558, EC 2.7.8.44)
CDP-glycerol + 4-O-[(2R)-1-Glycerophospho]-N-acetyl-beta-D-mannosaminyl-(1->4)-N-acetyl-alpha-D-glucosaminyl-diphospho-ditrans,octacis-undecaprenol <=> CMP + 4-O-Di[(2R)-1-glycerophospho]-N-acetyl-beta-D-mannosaminyl-(1->4)-N-acetyl-alpha-D-glucosaminyl-diphospho-ditrans,octacis-undecaprenol (R11612, EC 2.7.8.45)
n CDP-glycerol + 4-O-[(2R)-1-Glycerophospho]-N-acetyl-beta-D-mannosaminyl-(1->4)-N-acetyl-alpha-D-glucosaminyl-diphospho-ditrans,octacis-undecaprenol <=> n CMP + 4-O-{Poly[(2R)-glycerophospho]-(2R)-glycerophospho}-N-acetyl-beta-D-mannosaminyl-(1->4)-N-acetyl-alpha-D-glucosaminyl-diphospho-ditrans,octacis-undecaprenol (R12806, EC 2.7.8.12)
CDP-glycerol + N-Acetyl-beta-D-mannosaminyl-(1->4)-N-acetyl-alpha-D-glucosaminyl-diphospho-ditrans,octacis-undecaprenol <=> CMP + 4-O-[(2R)-1-Glycerophospho]-N-acetyl-beta-D-mannosaminyl-(1->4)-N-acetyl-alpha-D-glucosaminyl-diphospho-ditrans,octacis-undecaprenol (R12860, EC 2.7.8.44)
n CDP-glycerol + 4-O-[(2R)-1-Glycerophospho]-N-acetyl-beta-D-mannosaminyl-(1->4)-N-acetyl-alpha-D-glucosaminyl-diphospho-ditrans,octacis-undecaprenol <=> n CMP + PolyGroP-WTA (R12861, EC 2.7.8.12)
CDP-glycerol + 4-O-[(2R)-1-Glycerophospho]-N-acetyl-beta-D-mannosaminyl-(1->4)-N-acetyl-alpha-D-glucosaminyl-diphospho-ditrans,octacis-undecaprenol <=> CMP + G13172 (R12868, EC 2.7.8.45)

[Pathways]
Teichoic acid biosynthesis (map00552)
Glycerophospholipid metabolism (map00564)

[Cross-references]
PubChem: 3796
ChEBI: 132202
J-GLOBAL: J14.062G
